MNXR124017: Ai2 transport, outer membrane

Reaction: (2R,4S)-2-methyltetrahydrofuran-2,3,3,4-tetrol [side 1] = (2R,4S)-2-methyltetrahydrofuran-2,3,3,4-tetrol [side 2]
Mass and charge balanced. Transport between compartments.
Compounds:
- (2R,4S)-2-methyltetrahydrofuran-2,3,3,4-tetrol (MNXM30887; chebi:44800), C5H10O5, charge 0, SMILES C[C@@]1(O)OC[C@H](O)C1(O)O

The same reaction in each source database:
- BiGG AI2tex (Ai2 transport, outer membrane): (2R,4S)-2-methyl-2,3,3,4-tetrahydroxytetrahydrofuran [periplasm] = (2R,4S)-2-methyl-2,3,3,4-tetrahydroxytetrahydrofuran [extracellular]
- BiGG AI2tpp (Quorum signal AI-2 exporter): (2R,4S)-2-methyl-2,3,3,4-tetrahydroxytetrahydrofuran [periplasm] = (2R,4S)-2-methyl-2,3,3,4-tetrahydroxytetrahydrofuran [cytosol]
- BiGG DM_mththf_c (Sink needed to allow (2R,4S)-2-methyl-2,3,3,4-tetrahydroxytetrahydrofuran to leave system): (2R,4S)-2-methyl-2,3,3,4-tetrahydroxytetrahydrofuran [model boundary] = (2R,4S)-2-methyl-2,3,3,4-tetrahydroxytetrahydrofuran [cytosol]
- BiGG EX_mththf_e ((2R,4S)-2-methyl-2,3,3,4-tetrahydroxytetrahydrofuran exchange): (2R,4S)-2-methyl-2,3,3,4-tetrahydroxytetrahydrofuran [model boundary] = (2R,4S)-2-methyl-2,3,3,4-tetrahydroxytetrahydrofuran [extracellular]
- MetaCyc TRANS-RXN0-453: (2R,4S)-2-methyl-2,3,3,4-tetrahydroxytetrahydrofuran [inside] <=> (2R,4S)-2-methyl-2,3,3,4-tetrahydroxytetrahydrofuran [outside]
- Rhea 35147: (2R,4S)-2-methyltetrahydrofuran-2,3,3,4-tetrol(in) = (2R,4S)-2-methyltetrahydrofuran-2,3,3,4-tetrol(out)
- ModelSEED rxn29185 (TRANS-RXN0-453.cp): (2R,4S)-2-methyl-2,3,3,4-tetrahydroxytetrahydrofuran [inside] = (2R,4S)-2-methyl-2,3,3,4-tetrahydroxytetrahydrofuran [outside]
